RPP40
Organism: Homo sapiens
Identifier: O75818
Protein name: Ribonuclease P protein subunit p40

Regulation collected from pathway and interaction resources:
1. Binding partners, no direction known: POP1 [HPRD, SPIKE; PMID 15096576, 17145710]; RPP14 [HINT, HPRD, IntAct, SPIKE; PMID 15096576, 30454648, 33961781, 17145710]; RPP21 [HINT, HPRD, IntAct, SPIKE; PMID 15096576, 30454648, 33961781, 17145710]; RPP30 [HINT, HPRD; PMID 30454648, 33961781, 35271311, 9630247]

Intercellular roles and location: intracellular